Organism: Homo sapiens

Complexes listed under this subunit:
- [this subunit] x5 [PDB; PDB:6sws]

Subunit: PIK3AP1